capryol propylene glycol monocaprylate
Rattus norvegicus, Comparative Toxicogenomics Database, MeSH C584816

Capryol propylene glycol monocaprylate results in increased activity of protein:
- Gpt (PMID 25959454)

Effects on cell and tissue processes:
- capryol propylene glycol monocaprylate results in increased glutamate dehydrogenase (NADP+) activity, in Plasma (PMID 25959454)
- capryol propylene glycol monocaprylate results in increased L-aspartate:2-oxoglutarate aminotransferase activity, in Plasma (PMID 25959454)
